Candidate Homo sapiens genes, from OCR of the figure and alias matching: WNT1, WNT2, WNT2B, WNT3, WNT3A, WNT4, WNT6, WNT7A, WNT7B, WNT8A, WNT8B, WNT9A, WNT9B, WNT10A, WNT10B, WNT11, WNT16, WNT5A, WNT5B, MTOR, SOD1, SOD2, SOD3, IGF1R, FOXO1, FOXO3, FOXO4, FOXO6, GABPA, NFE2L2, SGK1, MAPK1, MAPK3, MAPK11, MAPK12, MAPK13, MAPK14, MAPK8, MAPK9, MAPK10, FGFR1, FGFR2, FGFR3, FGFR4, FGFRL1, NFKB1, NR2C1, TNFRSF14, TMEFF2, TAS1R2, DEPDC7, TXNRD3

Caption: Biological functions played by Klotho on biochemical pathways that control aging
Paper: Potential Noninvasive Biomarkers to Assess the Aging Process. Álvaro Pérez Muñoz, et al. Expert Rev Mol Med. 2025;27(NA). PMC12558625, F7
Pathway figure: Noninvasive Biomarkers to Assess the Aging Process
